Drug: Methylcellulose (JP18/USP/INN)
KEGG drug D04996
Also called: Cologel (TN)

Efficacy
* Pharmaceutic aid (suspending)

Class
* Gastrointestinal agent
* DG01770  Laxative

Classification
* Anatomical Therapeutic Chemical (ATC) classification > A ALIMENTARY TRACT AND METABOLISM > A06 DRUGS FOR CONSTIPATION > A06A DRUGS FOR CONSTIPATION > A06AC Bulk-forming laxatives > A06AC06 Methylcellulose
* Risk category of Japanese OTC drugs > Third-class OTC drugs > Inorganic and organic chemicals > Methylcellulose
* Drug groups > Gastrointestinal agent > DG01770  Laxative
* Drugs listed in the Japanese Pharmacopoeia > Chemicals

Comment
* ATC code: A06AC06

Cross-references
* CAS: 9004-67-5
* PubChem: 47206725
* NIKKAJI: J3.114C
